MNXR182992: reaction in the MetaNetX namespace

Reaction: GDP + (Gal)4(GalNAc)1(Glc)1(GlcNAc)1(LFuc)1(Cer)1 = GDP-L-fucose + (Gal)4(GalNAc)1(Glc)1(GlcNAc)1(Cer)1
Not balanced or not checked.
Compounds:
- GDP (MNXM1103285; chebi:58189), C10H12N5O11P2, charge -3, SMILES NC1=NC2=C(N=CN2[C@@H]2O[C@H](COP(=O)([O-])OP(=O)([O-])[O-])[C@@H](O)[C@H]2O)C(=O)N1
- (Gal)4(GalNAc)1(Glc)1(GlcNAc)1(LFuc)1(Cer)1 (MNXM174030; seedM:cpd21584)
- GDP-L-fucose (MNXM1106004; seedM:cpd00272), C16H23N5O15P2, charge -2, SMILES C[C@@H]1O[C@@H](OP(=O)([O-])OP(=O)([O-])OC[C@H]2O[C@@H](N3C=NC4=C3N=C(N)NC4=O)[C@H](O)[C@@H]2O)[C@@H](O)[C@H](O)[C@@H]1O
- (Gal)4(GalNAc)1(Glc)1(GlcNAc)1(Cer)1 (MNXM174029; seedM:cpd21583)

The same reaction in each source database:
- ModelSEED rxn39517: GDP-L-fucose + (Gal)4(GalNAc)1(Glc)1(GlcNAc)1(Cer)1 = GDP + (Gal)4(GalNAc)1(Glc)1(GlcNAc)1(LFuc)1(Cer)1
